ι-carrageenan degradation

Source: MetaCyc pathway diagram

Processes:
1. H2O + ι-carrageenose => ι-neocarrahexaose sulfate + ι-neocarratetraose sulfate
   catalysed by: CgiA

Identifier: PWY-6822
